One subsystem of iECSE_1348, a genome-scale metabolic model of Escherichia coli SE11: 3 reactions and 3 genes.

1. Piperideine dehydrogenase, EC 1.5.1
   2 H2O + NAD+ + Piperideine -> 5-Aminopentanoate + H+ + NADH  (cytosol)
   Genes: ECSE_3409
   MetaNetX MNXR103138

2. Glutarate-semialdehyde:NAD+ oxidoreductase, EC 1.2.1.20
   H2O + NAD+ + 5-Oxopentanoate <-> Glutarate + 2 H+ + NADH  (cytosol)
   Genes: ECSE_2914
   Rhea 12065, 12064; KEGG R02401; MetaNetX MNXR102248

3. Glutaryl-CoA synthetase, EC 6.2.1.6
   ATP + CoA + Glutarate -> ADP + Glutaryl-CoA mitochondria + Phosphate  (cytosol)
   Genes: ECSE_0788
   Rhea 14172, 14169; KEGG R02402; MetaNetX MNXR100212

Genes: ECSE_0788, ECSE_3409, ECSE_2914

Subsystem: Lysine Metabolism